Organism: Arabidopsis thaliana
Source: PlantGSEA

Genes (18):
BGLU10 AT5G55180 DIN2 BGLU45 AT3G04010 BGLU16 PYK10 ChiC EXT4 PRXCB AT2G45220 BGAL4 AT5G64120 CHI PRX52 AT4G16260 AT4G22470 AT1G23040

Set: ZHANG_CELL-WALL_GH3.5-1D_PST-DC3000_UP
Induced-Cell wall modification that selected defense-related genes that are significantly induced in gh3.5-1D at 48 hpi with Pst DC3000(avrRpt2) (Table 2 PubmedID:17704230)
Collection: Literature
